Capn1: innate immunity interactions
Curated in InnateDB. Organism: Mus musculus.

- Eed interacts with Capn1 (physical association). coimmunoprecipitation, stem cell, embryo, PMID 24457600; affinity chromatography technology, PMID 24457600